# HTR3A
Organism: Homo sapiens
Protein name: 5-hydroxytryptamine receptor 3A

Ligands in cell-cell communication lists:
Serotonin: listed by MEBOCOST, MetaLinksDB; metabolite receptor; metabolite activation; PMID 31342534, 30695556
5-HT-DOPA (made or released through DDC): listed by CellChatDB v2; SerotoninDopamin signalling; non-protein signaling
5HT (made or released through TPH1+TPH2+DDC+SLC18A1+SLC18A2): listed by NeuronChatDB; Neurotransmitter
Amoxapine: listed by MetaLinksDB; metabolite inhibition; score 818
Calcium: listed by MEBOCOST; metabolite receptor
Chloroprocaine: listed by MetaLinksDB; metabolite inhibition; score 800
DDC (Aromatic-L-amino-acid decarboxylase): listed by OmniPath ligrecextra
Dexamethasone: listed by MetaLinksDB; metabolite inhibition; score 700
Dopamine: listed by MetaLinksDB; metabolite activation
Ethanol: listed by MetaLinksDB; metabolite activation; score 975
Methylprednisolone: listed by MetaLinksDB; metabolite inhibition; score 700
Procaine: listed by MetaLinksDB; metabolite inhibition; score 818
Rocuronium: listed by MetaLinksDB; metabolite inhibition; score 890
SerotoninDopamin (made or released through DDC): listed by CellPhoneDB v5; Signaling by Serotonin/Dopamine; ligand-receptor